Trp53bp2 (MGI:MGI:2138319)
GO-CAM causal activity model. Organism: Mus musculus.

Annotated activities:
- Trp53bp2 acts causally upstream of or within central nervous system development (results in development of central nervous system) [mutant phenotype: PMID 16702401]
- Trp53bp2 acts causally upstream of or within heart development (results in development of heart) [mutant phenotype: PMID 16702401]
- Trp53bp2 acts causally upstream of or within embryo development ending in birth or egg hatching [genetic interaction: PMID 16702401]
- Trp53bp2 acts causally upstream of or within response to ionizing radiation [mutant phenotype: PMID 16702401]